Betaine biosynthesis via choline pathway in Staphylococcus aureus (strain NCTC 8325 / PS 47)

Class: Amine and polyamine biosynthesis

Sub-pathway: betaine aldehyde from choline (cytochrome c reductase route)
Step 1 of 1: Oxygen-dependent choline dehydrogenase, gene betA (SAOUHSC_02932), UniProt Q2FV11, EC 1.1.99.1, 1.2.1.8
  choline + A = betaine aldehyde + AH2 [RHEA:17433]
  betaine aldehyde + NAD(+) + H2O = glycine betaine + NADH + 2 H(+) [RHEA:15305]
  Cofactors: FAD
  Evidence for the pathway: by sequence model
